Automatic matches of the figure's words to Homo sapiens gene names (unchecked): TGFB1, TGFB2, TGFB3, ESR2, SMAD2, SMAD3, GAL3ST1, SLC35A1, CASZ1, CST12P

Caption: Proposed mechanism of ERβ-mediated inhibition of metastatic phenotype via suppression of TGF-β signaling in TNBC. In cancer cells, TGF-β/SMAD pathway drives invasiveness, cell migration, and metastasis formation. Ligand-activated ERβ blocks these processes by binding EREs in the CST genes, enhancing cystatin gene expression; cystatins, in turn, block canonical TGFβ signaling directly interacting with the TGFβ receptor (TβR), reducing SMAD2 and SMAD3 phosphorylation.
Paper: Insights into the Role of Estrogen Receptor β in Triple-Negative Breast Cancer. Assunta Sellitto, et al. Cancers (Basel). 2020 Jun;12(6):1477. PMC7353068, F2
Pathway figure: ERBeta-mediated inhibition of metastatic phenotype via suppression of TGFB signaling in TNBC
